# References for The Arenicin (Arenicin) Family (TC 1.C.81)

Andrä, J., I. Jakovkin, J. Grötzinger, O. Hecht, A.D. Krasnosdembskaya, T. Goldmann, T. Gutsmann, and M. Leippe. (2008). Structure and mode of action of the antimicrobial peptide arenicin. Biochem. J. 410(1): 113-122.
Cegarra, C., C. Chaves, C. Déon, T.M. Do, B. Dumas, A. Frenzel, P. Kuhn, V. Roudieres, J.C. Guillemot, and D. Lesuisse. (2022). Exploring ITM2A as a new potential target for brain delivery. Fluids Barriers CNS 19: 25.
Gong, Y., J. Wu, H. Qiang, B. Liu, Z. Chi, T. Chen, B. Yin, X. Peng, and J. Yuan. (2008). BRI3 associates with SCG10 and attenuates NGF-induced neurite outgrowth in PC12 cells. BMB Rep 41: 287-293.
Mandal, A.K. and D.B. Mount. (2019). Interaction Between ITM2B and GLUT9 Links Urate Transport to Neurodegenerative Disorders. Front Physiol 10: 1323.
Martin, T.E., C.T. Powell, Z. Wang, S. Bhattacharyya, M.M. Walsh-Reitz, K. Agarwal, and F.G. Toback. (2003). A novel mitogenic protein that is highly expressed in cells of the gastric antrum mucosa. Am. J. Physiol. Gastrointest Liver Physiol 285: G332-343.
Martins, F., I. Santos, O.A.B. da Cruz E Silva, S. Tambaro, and S. Rebelo. (2021). The role of the integral type II transmembrane protein BRI2 in health and disease. Cell Mol Life Sci. [Epub: Ahead of Print]
Matsuda, S. and T. Senda. (2019). BRI2 as an anti-Alzheimer gene. Med Mol Morphol 52: 1-7.
Matsuda, S., Y. Matsuda, and L. D''Adamio. (2009). BRI3 inhibits amyloid precursor protein processing in a mechanistically distinct manner from its homologue dementia gene BRI2. J. Biol. Chem. 284: 15815-15825.
Mukherjee, S., N. Sengupta, A. Chaudhuri, I. Akbar, N. Singh, S. Chakraborty, A.R. Suryawanshi, A. Bhattacharyya, and A. Basu. (2018). PLVAP and GKN3 Are Two Critical Host Cell Receptors Which Facilitate Japanese Encephalitis Virus Entry Into Neuron.s. Sci Rep 8: 11784.
Shenkarev, Z.O., S.V. Balandin, K.I. Trunov, A.S. Paramonov, S.V. Sukhanov, L.I. Barsukov, A.S. Arseniev, and T.V. Ovchinnikova. (2011). Molecular mechanism of action of β-hairpin antimicrobial peptide arenicin: oligomeric structure in dodecylphosphocholine micelles and pore formation in planar lipid bilayers. Biochemistry 50: 6255-6265.
Van den Plas, D. and J. Merregaert. (2004). Constitutive overexpression of the integral membrane protein Itm2A enhances myogenic differentiation of C2C12 cells. Cell Biol Int 28: 199-207.
Wohlschlegel, J., M. Argentini, C. Michiels, C. Letellier, V. Forster, C. Condroyer, Z. He, G. Thuret, C. Zeitz, T. Léger, and I. Audo. (2021). First identification of ITM2B interactome in the human retina. Sci Rep 11: 17210.
Yao, W., T. Yin, M.D. Tambini, and L. D''Adamio. (2019). The Familial dementia gene ITM2b/BRI2 facilitates glutamate transmission via both presynaptic and postsynaptic mechanisms. Sci Rep 9: 4862.